SGPP2 (sphingosine-1-phosphate phosphatase 2)
Signalling relations curated in SPIKE. Organism: Homo sapiens.

- Upstream: MYC inhibits (-) SGPP2 by transcription regulation. MYC putative target genes [Zeller 2006, PMID 17093053]